Pathway figure: Genetic variation in chicken interferon signalling pathway genes in research lines showing differential viral resistance
Paper: Genetic variation in chicken interferon signalling pathway genes in research lines showing differential viral resistance. Joshua Mountford, et al. Anim Genet. 2022 Oct;53(5):640-656. PMC9544680, F1
Text mining of the figure suggests these Mus musculus genes: Ifna, Stat2, Tyk2, Jak1, Stat1

Caption: The current model for the interferon response pathway of the chicken. Type I, II and III interferon molecules act as cytokines in a paracrine and autocrine fashion by interacting with the IFNAR1:IFNAR2, IFNGR1:IFNGR2 and IFNLR1:IL‐10Rβ dimeric receptor complexes respectively. Upon receptor binding, the Janus kinase (JAK) signal transducer and activation of transcription (STAT) pathway is activated, whereby phosphorylation of STAT1 and STAT2 causes them to dimerise. In mammals this dimer then goes on to form the complex interferon stimulated gene factor 3 (ISGF3 – in mammals this complex forms via interactions with IRF9, however a chicken orthologue of this protein has yet to be identified). The ISGF3 complex can then enter the nucleus and bind to interferon stimulated response element sequences, resulting in the upregulation of hundreds of ISGs and a specific antiviral state. In the case of the type II system, STAT1 and STAT2 form a homodimer that can then enter the nucleus and bind to gamma‐activated sequences, resulting in upregulation of specific ISGs (Andreakos et al., ; Santhakumar et al., ). This image was created using modified images from Servier Medical Art, licensed under a Creative Common Attribution 3.0 Generic License (http://smart.servier.com)
